Endocannabinoid System in Neurodegenerative Disorders
Endocannabinoid System in Neurodegenerative Disorders. Balapal S. Basavarajappa, et al. J Neurochem. ;142(5):624-648. PMC5669051, F2

Both endogenous and synthetic cannabinoids bind to CB2Rs. CB2Rs are also seven-transmembrane-domain, G protein-coupled receptors located in the cell membrane (, , , ). Activation of CB2R is coupled to several different cellular pathways, including AC, cAMP, PKA, ERK1/2, p38 MAPK, and AKT and a pathway for de novo synthesis of ceramide (, , , , , , , , , ). These signaling cascades may participate in the regulation of cell function and behavior. Stimulatory effects are shown by (→) arrows and inhibitory effects by (⊥) arrows.

Candidate Homo sapiens genes, from OCR of the figure and alias matching: AKT2, AKT3, PIK3R4, PIK3CB, AKT1, PIK3R5, PIK3R6, PRKAR1A, MAPK3, MAPK12, MAPK13, PIK3CG, PRKAR1B, PIK3CD, PIK3CA, MAPK14, PIK3R3, PRKAR2A, MAPK11, PRKACB, PRKACG, PRKACA, PRKAR2B, MAPK1
